Transcription factor: HOXA4 (homeobox A4)
Species: Homo sapiens
Database: TRRUST v2
Content: regulatory links found by sentence-based text mining and checked by hand

Targets, direction not stated (1):
- TH (tyrosine hydroxylase): PMID 12670698
